Kinetic measurements of one enzymatic reaction
Mus musculus: 3alpha-hydroxysteroid dehydrogenase (B-specific) (EC 1.1.1.50). Source: Purification and characterization of NADP+-dependent 3 alpha-hydroxysteroid dehydrogenase from mouse liver cytosol (PMID 3170514).
  forward direction; tissue liver; rate law Michaelis-Menten; pH 7, 25 °C; Vmax 1.317e-05 mol s^-1 g^-1, Vmax/Km(5alpha-Pregnane-2,20-dione) 27.5 katal M^-1 g^-1, concentration(NADPH) 7.5e-05 M, Km(5alpha-Pregnane-2,20-dione) 4.8e-07 M

Reaction: H+ + NADPH + 5alpha-Pregnane-2,20-dione <-> Unknown + NADP+ (SABIO-RK)